# Alpha-N-acetylgalactosaminidase (gene NAGA, UniProt A4Q8F7, HMDBP13599); also called Glycosyl hydrolase family 109 protein

Organism: Elizabethkingia meningoseptica
EC: 3.2.1.49
Specific function: Glycosidase that has specific alpha-N-acetylgalactosaminidase activity.
Domains: GFO_IDH_MocA (PF01408)

## Reactions
Water + IV3GalNAca-Gb4Cer = N-Acetyl-b-D-galactosamine + Globoside (experimental data; R05966)

## Associated metabolites
Hapten

## Gene Ontology
Biological process: metabolic process
Molecular function: nucleotide binding; alpha-N-acetylgalactosaminidase activity

## References
PMID 17401360